Pathway: eIF5A hypusination
Organism: Thermoplasma acidophilum (strain ATCC 25905 / DSM 1728 / JCM 9062 / NBRC 15155 / AMRC-C165)

Class: Protein modification

Member: Probable deoxyhypusine synthase, gene dys (Ta0356), UniProt Q9HL74, EC 2.5.1.46
  [eIF5A protein]-L-lysine + spermidine = [eIF5A protein]-deoxyhypusine + propane-1,3-diamine [RHEA:33299]
  Cofactors: NAD(+)
  Function: Catalyzes the NAD-dependent oxidative cleavage of spermidine and the subsequent transfer of the butylamine moiety of spermidine to the epsilon-amino group of a specific lysine residue of the eIF-5A precursor protein to form the intermediate deoxyhypusine residue.
